The Pentraxin (Pentraxin) Family (TC 1.C.92)
============================================

Transporter Classification Database family. Class 1: Channels/Pores; subclass 1.C: Pore-Forming Toxins (Proteins and Peptides).

The pentraxins are a family of highly conserved plasma proteins of metazoans known to function in immune defence. The canonical members, C-reactive protein and serum amyloid P component, have been identified in arthropods and humans. Mammalian pentraxins are known to bind lipid bilayers, and a pentraxin representative from the American horseshoe crab, Limulus polyphemus, binds and permeabilizes mammalian erythrocytes. Both activities are Ca2+-dependent. Utilizing model liposomes and planar lipid bilayers, all of the Limulus pentraxins permeabilize lipid bilayers (Harrington et al., 2008). Mechanistically, Limulus C-reactive protein forms transmembrane pores in asymmetric planar lipid bilayers that mimic the outer membrane of Gram-negative bacteria and exhibits a Ca2+-independent form of membrane binding that may be sufficient for pore formation.

The reaction catalzed by pentraxins is:

small molecules (in) small molecules (out)